Compound: dTDP-L-olivose
KEGG compound C11920

[Properties]
  Formula: C16H26N2O14P2
  Exact mass: 532.0859
  Mol weight: 532.33

[Reactions]
  dTDP-4-oxo-2,6-dideoxy-L-mannose + NADPH + H+ <=> dTDP-L-olivose + NADP+ (R06434)
  Oleandolide + dTDP-L-olivose <=> L-Olivosyl-oleandolide + dTDP (R06455)

[Pathways]
  Biosynthesis of 12-, 14- and 16-membered macrolides (map00522)
  Polyketide sugar unit biosynthesis (map00523)
  Metabolic pathways (map01100)
  Biosynthesis of secondary metabolites (map01110)
  Biosynthesis of nucleotide sugars (map01250)

[Modules]
  dTDP-L-olivose biosynthesis (M00801)

[Classification]
  Nucleotide sugars [br08020.html] > Monosaccharides vs nucleotides

[Cross-references]
  PubChem: 14081
  ChEBI: 29733
  J-GLOBAL: J1.620.255J
